# Hydroxyacylglutathione hydrolase, mitochondrial (GLO4, YOR040W, UniProt Q12320); also called Glyoxalase II, Glx II

Organism: Saccharomyces cerevisiae S288C
EC: 3.1.2.6
Location: Mitochondrion matrix
General function: Involved in hydrolase activity
Specific function: Thiolesterase that catalyzes the hydrolysis of S-D- lactoyl-glutathione to form glutathione and D-lactic acid

## Reactions
S-Lactoylglutathione + water <=> Glutathione + D-Lactic acid
S-Lactoylglutathione + water => Glutathione + hydron + D-Lactic acid

## Pathways
Pyruvate metabolism (PW002447); Pyruvate metabolism (ec00620)

## Metabolites
Glutathione; S-Lactoylglutathione; D-Lactic acid; hydron; S-D-Lactoylglutathione; water

## Gene Ontology
Function: catalytic activity; hydrolase activity

## References
PMID 9261170, PMID 9169874, PMID 17322287